Dlg3-Dlg4-Ptk2b complex
Organism: Rattus norvegicus
Source: CORUM 5.0

Subunits:
- Dlg3
- Dlg4
- Ptk2b